S-methyl-5'-thioadenosine degradation I

2 reactions in ModelSEED biochemistry, ordered through shared intermediates.

1. Methylthioadenosine methylthioribohydrolase (rxn01021): H2O + 5-Methylthioadenosine <=> Adenine + 5-Methylthio-D-ribose. EC 3.2.2.16, 3.2.2.9; dG'0 -0.5 +/- 0.6 kcal/mol (eQuilibrator)
2. ATP:S5-methyl-5-thio-D-ribose 1-phosphotransferase (rxn02894): ATP + 5-Methylthio-D-ribose <=> ADP + H+ + methylthioribose-1-phosphate. EC 2.7.1.100; dG'0 -1.9 +/- 0.6 kcal/mol (eQuilibrator)

Classes: S-methyl-5'-thioadenosine Degradation; L-methionine Salvage; L-methionine Biosynthesis; Nucleoside and Nucleotide Degradation; Proteinogenic Amino Acid Biosynthesis; Amino Acid Biosynthesis; Degradation/Utilization/Assimilation

Contained in: L-methionine salvage cycle II (plants); L-methionine salvage cycle I (bacteria and plants)

Contains: S-methyl-5'-thioadenosine degradation IV